Acid-sensing pathway in renal proximal tubular cells
Acid sensing in renal epithelial cells. Stephen L. Gluck. J Clin Invest. 2004 Dec 15;114(12):1696-1699. PMC535075, F1

Acid-sensing pathway in renal proximal tubular cells. A drop in extracellular fluid pH induces a corresponding decrease in intracellular pH that induces activation of Pyk2, through an unidentified mechanism, by phosphorylation on tyrosine 402. Phosphorylated Pyk2 binds to the SH2 domain of c-Src, phosphorylating and activating it, producing subsequent activation of the MAPK and JNK signaling pathways and an increase in transcription of NHE3, the sodium-hydrogen exchanger of the proximal tubule brush border.

Text mining of the figure suggests these Homo sapiens genes: MAPK14, TYR, MAPK9, MAPK10, MAPK11, MAPK13, PTK2B, SRC, MAPK8, MAPK3, SLC9A3, MAPK1, MAPK12
